Pathway figure: Schematic representation of the lncRNA-based chromatin silencing mechanisms controlling entry into sporulation in S
Paper: Long noncoding RNA-based chromatin control of germ cell differentiation: a yeast perspective. Edwige Hiriart, et al. Chromosome Res. 2013;21(6-7):653-663. PMC3857879, F1
Candidate Homo sapiens genes, from OCR of the figure and alias matching: AA2, ADRA1D, GPR162, METTL3, AIF1, PARP3, SETD2

Caption: Schematic representation of the lncRNA-based chromatin silencing mechanisms controlling entry into sporulation in S. cerevisiae. Left box is a scheme of S. cerevisiae sporulation. When environmental conditions are compatible with rapid growth S. cerevisiae proliferates by mitotic divisions in either haploid or diploid state. Upon nutrient privation, haploid cells of opposite mating type (a or α) conjugate to form a diploid, which then undergoes premeiotic DNA replication and two rounds of meiotic divisions to produce an ascus containing four haploid spores. If the yeast is already diploid it proceeds directly to premeiotic DNA replication. Right box is a schematic overview of the control of sporulation induction at the molecular level that focuses mostly on the RNA-based chromatin silencing mechanisms implicated. RME1 encodes a transcription factor that binds to, and induces transcription of, IME1 promoter. Production of Rme1-dependent lncRNA, IRT1, promotes the recruitment of histone methyltransferases Set2 and Set3, to the IME1 promoter and blocks expression of IME1 presumably by establishing a repressive chromatin environment. Nutrient sensing and mating-type signaling pathways control expression of the master inducer of sporulation, the IME1 gene. To allow induction of sporulation the nutrient signaling pathways must stop repressing IME1 expression. In parallel, in haploid cells, the mating-type signaling pathway, by the intermediary of the a1/α2 heterodimeric transcription factor, represses expression of RME1. This leads to a block of IRT1 production and the activation of IME1 gene expression. Ime1 transcription factor contributes to the activation of a set of genes required for the premeiotic DNA replication. In addition, in haploid cells, another gene important for sporulation, IME4, is repressed by the production of antisense RNA, RME2. In this case, silencing is imposed by transcriptional interference and this silencing is relieved by the direct binding of the a1/α2 heterodimeric transcription factor to RME2 promoter, which blocks production of RME2. Green is used for pathways promoting sporulation; Red for pathways repressing sporulation. Clear gray circle nucleosome; dark gray circle RNA Polymerase II; red lollipop histone post-translational modifications H3K4me and H3K36me. See text for further explanations
